H3C15 (histone cluster 2, H3a)
Signalling relations curated in SPIKE. Organism: Homo sapiens.

Member of: H3 (family)
Downstream: H3C15 activates (+) TP53BP1 by physical interaction [Shiloh 2006, PMID 16774833]